Trafermin (USAN/INN)
KEGG drug D03362
Also called: Trafermin (genetical recombination) (JAN); Fiblast (TN)

Properties
* Formula: C764H1201N217O219S6
* Exact mass: 17111.7837
* Mol weight: 17122.44

Efficacy
* Anti-ulcerative (skin), Periodontal guided tissue regeneraion agent, Stroke treatment

Classification
* Anatomical Therapeutic Chemical (ATC) classification > D DERMATOLOGICALS > D03 PREPARATIONS FOR TREATMENT OF WOUNDS AND ULCERS > D03A CICATRIZANTS > D03AX Other cicatrizants > D03AX15 Trafermin
* Therapeutic category of drugs in Japan > 1  Agents affecting nervous system and sensory organs > 13  Agents affecting sensory organs > 132  Otic and nasal agents > 1329  Others
* Therapeutic category of drugs in Japan > 2  Agents affecting individual organs > 26  Epidermides > 269  Miscellaneous > 2699  Others
* Therapeutic category of drugs in Japan > 2  Agents affecting individual organs > 27  Dental preparations > 279  Miscellaneous > 2790  Miscellaneous
* New drug approvals in Japan [br08318.html] > Drugs with new active ingredients

Comment
* Fibroblast growth factor
* Therapeutic category: 1329 2699 2790
* ATC code: D03AX15
* Product: D03362<JP>

Cross-references
* CAS: 131094-16-1
* PubChem: 17397511
* NIKKAJI: J2.194.593E
